Pathway: CTP biosynthesis via salvage pathway
Organism: Listeria monocytogenes serovar 1/2a (strain ATCC BAA-679 / EGD-e)

Class: Pyrimidine metabolism

Sub-pathway: CTP from cytidine
Step 1 of 3: Uridine kinase, gene udk (lmo1497), UniProt Q8Y727, EC 2.7.1.48
  uridine + ATP = UMP + ADP + H(+) [RHEA:16825]
  cytidine + ATP = CMP + ADP + H(+) [RHEA:24674]
  Location: Cytoplasm
  Evidence for the pathway: by sequence model
